Relations of Homo sapiens MFSD14A in Comparative Toxicogenomics Database, through Pathway Commons
Gene-to-gene relations here were derived automatically, often by joining two papers through a shared chemical. They need not mean that one gene acts on the other.

MFSD14A is affected by CGP 52608 [PMID 28238834]; Lactic Acid [PMID 30851411]; crocidolite asbestos [PMID 29523930]; deguelin [PMID 33512557]; ivermectin [PMID 32959892]; nickel atom [PMID 23195993]; rotenone [PMID 33512557]; sunitinib [PMID 31533062]; testosterone [PMID 33359661]; valproic acid [PMID 23179753, 25979313].
MFSD14A is in a complex with RORA.